Receptor: Slco2a1
Organism: Mus musculus
Protein name: Solute carrier organic anion transporter family member 2A1

Ligands in cell-cell communication lists:
1. Arachidonic acid: listed by MEBOCOST; metabolite transporter